Transmigration causes differential expression of genes in the apoptosis pathway
Transmigration across activated endothelium induces transcriptional changes, inhibits apoptosis, and decreases antimicrobial protein expression in human monocytes. Marcie R. Williams, et al. J Leukoc Biol. 2009 Dec;86(6):1331-1343. PMC2780914, F3

Transmigration causes differential expression of genes in the apoptosis pathway. Genes belonging to the Negative Regulation of Apoptosis functional group were mapped to the apoptosis pathway. Apoptosis is shown at the bottom of the pathway. Caspase 3 and caspase 9 are key enzymes in promoting apoptosis by activation through enzymatic cleavage of a number of proteins that control apoptotic functions, such as chromatin condensation, DNA fragmentation, and membrane blebbing. Both of these caspase genes are inhibited by NAIP, which is up-regulated in transmigrated monocytes compared with untreated monocytes, as indicated by the gray shading. Various intracellular and extracellular signaling pathways are involved in expression and inhibition of caspase 3, caspase 9, and NAIP. FasL, Fas ligand; ICAD, inhibitor CAD; ROCK1, Rho-associated coiled-coil protein kinase 1; PARP, poly(ADP-ribose) polymerase.

Automatic matches of the figure's words to Homo sapiens gene names (unchecked): TNF, NAIP, ROCK1, GAS2, CAD
